Decreased, Progesterone levels leads to Reduction, progesterone uptake, decresed maturation
Key event relationship 1988, AOP-Wiki
Upstream event: Decreased, Progesterone levels
Downstream event: Reduction, progesterone uptake, decresed maturation

Part of:
- Luteinizing hormone receptor antagonism leading to reproductive dysfunction (AOP 309)